One subsystem of iSF_1195, a genome-scale metabolic model of Shigella flexneri 2a str. 301: 39 reactions and 38 genes.

- S-Adenosyl-L-methionine + H+ -> S-Adenosylmethioninamine + CO2 in the cytosol. Adenosylmethionine decarboxylase (EC 4.1.1.50), encoded by speD [SF0117].
- 1,5-Diaminopentane + S-Adenosylmethioninamine -> 5-Methylthioadenosine + H+ + N-3-aminopropyl-1,5-diaminopentane in the cytosol. Aminopropylcadaverine synthase (EC 2.5.1.16), encoded by speE [SF0118].
- 5-Methylthioadenosine + H2O -> 5-Methylthio-D-ribose + Adenine in the cytosol. Methylthioadenosine nucleosidase (EC 3.2.2.9, 3.2.2.16), encoded by pfs [SF0151].
- S-Adenosylmethioninamine + Putrescine -> 5-Methylthioadenosine + H+ + Spermidine in the cytosol. Spermidine synthase (EC 2.5.1.16), encoded by speE [SF0118].
- ATP + Reduced glutathione + Spermidine -> ADP + Glutathionylspermidine + H+ + Phosphate in the cytosol. Glutathionylspermidine synthetase (EC 6.3.1.8, 6.3.1.9), encoded by gsp [SF3035].
- Glutathionylspermidine + H2O -> Reduced glutathione + Spermidine in the cytosol. Glutathionylspermidine amidase (EC 3.5.1.-, 3.5.1.78), encoded by gsp [SF3035].
- N2-Acetyl-L-ornithine + H2O -> Acetate + Ornithine in the cytosol. Acetylornithine deacetylase (EC 3.5.1.16, 3.5.1.14), encoded by argE [SF4034].
- Carbamoyl phosphate + Ornithine <-> L-Citrulline + H+ + Phosphate in the cytosol. Ornithine carbamoyltransferase (EC 2.1.3.3), encoded by argI [SF4235].
- L-Aspartate + ATP + L-Citrulline -> AMP + N(omega)-(L-Arginino)succinate + H+ + Diphosphate in the cytosol. Argininosuccinate synthase (EC 6.3.4.5), encoded by argG [SF3213].
- N(omega)-(L-Arginino)succinate <-> L-Arginine + Fumarate in the cytosol. Argininosuccinate lyase (EC 4.3.2.1), encoded by argH [SF4037].
- L-Arginine + H+ -> Agmatine + CO2 in the cytosol. Arginine decarboxylase (EC 4.1.1.19), encoded by adiA [SF4106].
- Agmatine + H2O -> Putrescine + Urea in the cytosol. Agmatinase (EC 3.5.3.11), encoded by speB [SF2927].
- 2-Oxoglutarate + Putrescine -> 4-Aminobutanal + L-Glutamate in the cytosol. Putrescine Transaminase (EC 2.6.1.29, 2.6.1.82), encoded by ygjG [SF3114].
- 4-Aminobutanal + H2O + NAD+ -> 4-Aminobutanoate + 2 H+ + NADH in the cytosol. Aminobutyraldehyde dehydrogenase (EC 1.2.1.19, 1.2.1.3, 1.2.1.-), encoded by SF1774.
- 4-Aminobutanoate + 2-Oxoglutarate -> L-Glutamate + Succinic semialdehyde in the cytosol. 4-aminobutyrate transaminase (EC 2.6.1.19), encoded by gabT [SF2689] or goaG [SF1307].
- Acetyl-CoA + L-Glutamate -> N-Acetyl-L-glutamate + CoA + H+ in the cytosol. N-acetylglutamate synthase (EC 2.3.1.1), encoded by argA [SF2829].
- N-Acetyl-L-glutamate + ATP -> N-Acetyl-L-glutamyl 5-phosphate + ADP in the cytosol. Acetylglutamate kinase (EC 2.7.2.8), encoded by argB [SF4036].
- N-Acetyl-L-glutamate 5-semialdehyde + NADP+ + Phosphate <-> N-Acetyl-L-glutamyl 5-phosphate + H+ + NADPH in the cytosol. N-acetyl-g-glutamyl-phosphate reductase (EC 1.2.1.38), encoded by argC [SF4035].
- N2-Acetyl-L-ornithine + 2-Oxoglutarate <-> N-Acetyl-L-glutamate 5-semialdehyde + L-Glutamate in the cytosol. Acetylornithine transaminase (EC 2.6.1.11), encoded by astC or argD [SF3378].
- N-Acetyl-L-glutamate 5-semialdehyde + H2O -> Acetate + L-Glutamate 5-semialdehyde in the cytosol. N-acetylornithine deacetylase, encoded by argE [SF4034].
- L-Glutamate 5-semialdehyde -> 1-Pyrroline-5-carboxylate + H2O + H+ in the cytosol. L-glutamate 5-semialdehyde dehydratase (spontaneous), spontaneous (no gene).
- 1-Pyrroline-5-carboxylate + 2 H+ + NADPH -> NADP+ + L-Proline in the cytosol. Pyrroline-5-carboxylate reductase (EC 1.5.1.2), encoded by proC [SF0322].
- FAD + L-Proline -> 1-Pyrroline-5-carboxylate + FADH2 + H+ in the cytosol. Proline dehydrogenase (EC 1.5.-.-, 1.5.99.8), encoded by putA.
- 1-Pyrroline-5-carboxylate + 2 H2O + NAD+ -> L-Glutamate + H+ + NADH in the cytosol. 1-pyrroline-5-carboxylate dehydrogenase (EC 1.5.1.12, 1.2.1.88), encoded by putA.
- ATP + L-Glutamate -> ADP + L-Glutamate 5-phosphate in the cytosol. Glutamate 5-kinase (EC 2.7.2.11), encoded by proB [SF0292].
- L-Glutamate 5-phosphate + H+ + NADPH -> L-Glutamate 5-semialdehyde + NADP+ + Phosphate in the cytosol. Glutamate-5-semialdehyde dehydrogenase (EC 1.2.1.41), encoded by proA [SF0293].
- 2-keto-4-methylthiobutyrate + L-Glutamate -> 2-Oxoglutarate + L-Methionine in the cytosol. 2-keto-4-methylthiobutyrate transamination (EC 2.6.1.57, 2.6.1.5), encoded by tyrB [SF4151].
- 2-Oxoglutarate + N2-Succinyl-L-ornithine -> L-Glutamate + N2-Succinyl-L-glutamate 5-semialdehyde in the cytosol. Succinylornithine transaminase (EC 2.6.1.81), encoded by astC.
- H2O + NAD+ + N2-Succinyl-L-glutamate 5-semialdehyde -> 2 H+ + NADH + N2-Succinyl-L-glutamate in the cytosol. Succinylglutamic semialdehyde dehydrogenase (EC 1.2.1.71), encoded by SF1480.
- H2O + N2-Succinyl-L-glutamate -> L-Glutamate + Succinate in the cytosol. Succinylglutamate desuccinylase (EC 3.5.1.96), encoded by ydjS [SF1482].
- H+ + NADH + Succinic semialdehyde <-> Gamma-hydroxybutyrate + NAD+ in the cytosol. Gamma-hydroxybutyrate dehydrogenase (NADH) (EC 1.1.1.61), encoded by yihU [SF3954].
- H2O + NAD+ + Succinic semialdehyde -> 2 H+ + NADH + Succinate in the cytosol. Succinate-semialdehyde dehydrogenase (NAD) (EC 1.2.1.16, 1.2.1.24), encoded by sad.
- H2O + NADP+ + Succinic semialdehyde -> 2 H+ + NADPH + Succinate in the cytosol. Succinate-semialdehyde dehydrogenase (NADP) (EC 1.2.1.79, 1.2.1.16), encoded by sad.
- L-Arginine + Succinyl-CoA -> CoA + H+ + N2-Succinyl-L-arginine in the cytosol. Arginine succinyltransferase (EC 2.3.1.109), encoded by SF1479.
- 2 H2O + 2 H+ + N2-Succinyl-L-arginine -> CO2 + 2 Ammonium + N2-Succinyl-L-ornithine in the cytosol. Succinylarginine dihydrolase (EC 3.5.3.23), encoded by astB.
- H+ + Ornithine -> CO2 + Putrescine in the cytosol. Ornithine Decarboxylase (EC 4.1.1.17), encoded by speC [SF2962].
- H2O + L-Prolinylglycine -> Glycine + L-Proline in the cytosol. Aminopeptidase (pro-gly), encoded by pepA [SF4229] or pepD [SF0285] or pepB [SF2570] or pepN [SF0929].
- L-Arginine + H+ -> Agmatine + CO2 in the periplasm. Arginine decarboxylase (EC 4.1.1.19), encoded by speA [SF2931].
- 2 ATP + L-Glutamine + H2O + Bicarbonate -> 2 ADP + Carbamoyl phosphate + L-Glutamate + 2 H+ + Phosphate in the cytosol. Carbamoyl-phosphate synthase (glutamine-hydrolysing) (EC 6.3.5.5), encoded by carA [SF0029] and carB [SF0030].

Subsystem: Arginine and Proline Metabolism